Probable transaldolase (gene TAL, UniProt Q1JAF7, HMDBP12832)

Organism: Streptococcus pyogenes MGAS2096
EC: 2.2.1.2
Specific function: Transaldolase is important for the balance of metabolites in the pentose-phosphate pathway.
Domains: Transaldolase (PF00923)

Associated metabolites:
D-Erythrose

Pathways:
Biosynthesis of amino acids (map01230); Biosynthesis of secondary metabolites (map01110); Carbon metabolism (map01200); Microbial metabolism in diverse environments (map01120); Pentose phosphate pathway (map00030)

Gene Ontology:
Biological process: pentose-phosphate shunt; carbohydrate metabolic process
Cellular component: cytoplasm
Molecular function: sedoheptulose-7-phosphate:D-glyceraldehyde-3-phosphate glyceronetransferase activity; aldehyde-lyase activity

References:
PMID 16636287